Mfge8
Organism: Rattus norvegicus
Protein name: Lactadherin

Receptors in cell-cell communication lists:
Itga8: listed by ConnectomeDB2025; inferred from the human pair; PMID 27092791
Itgav: listed by ConnectomeDB2025; inferred from the human pair; PMID 17620600, 24441829
Itgb1 (Integrin beta-1): listed by ConnectomeDB2025; PMID 27092791, 34041925
Itgb3 (Integrin beta-3): listed by ConnectomeDB2025; inferred from the human pair; PMID 24441829
Itgb5: listed by ConnectomeDB2025; inferred from the human pair; PMID 17620600